MNXR156696: Exchange of ArgPheArg

Reaction: Arginyl-Phenylalanine-Arginine (MNXM744631) [side 1] = Arginyl-Phenylalanine-Arginine (MNXM744631) [side 2]
Mass and charge balanced. Transport between compartments.
Compounds:
- Arginyl-Phenylalanine-Arginine (MNXM744631; biggM:argphearg), C21H37N9O4, charge 2, SMILES NC(=[NH2+])NCCC[C@@H](N)C(=O)N[C@@H](CC1=CC=CC=C1)C(=O)N[C@H](CCCNC(N)=[NH2+])C(=O)O

The same reaction in each source database:
- BiGG EX_argphearg_e (Exchange of ArgPheArg): Arginyl-Phenylalanine-Arginine [model boundary] = Arginyl-Phenylalanine-Arginine [extracellular]
